Pathway: oxidative phosphorylation
Organism: Vanderwaltozyma polyspora (strain ATCC 22028 / DSM 70294 / BCRC 21397 / CBS 2163 / NBRC 10782 / NRRL Y-8283 / UCD 57-17) (Kluyveromyces polysporus)

Class: Energy metabolism

Member: Cytochrome c oxidase subunit 1, gene COX1, UniProt A6H4Q6, EC 7.1.1.9
  4 Fe(II)-[cytochrome c] + O2 + 8 H(+)(in) => 4 Fe(III)-[cytochrome c] + 2 H2O + 4 H(+)(out) [RHEA:11436]
  Cofactors: heme, Cu cation
  Location: Mitochondrion inner membrane; Multi-pass membrane protein
  Evidence for the pathway: by similarity
